Phosphatidylcholine Biosynthesis PC(9M5/11D3) (SMP0030313, PW031195)

Organism: Homo sapiens
Category: Metabolite Pathway / Metabolic

Summary:
Phosphatidylcholines (PC) are a class of phospholipids that incorporate a phosphocholine headgroup into a diacylglycerol backbone. They are the most abundant phospholipid in eukaryotic cell membranes and has both structural and signalling roles. In eukaryotes, there exist two phosphatidylcholine biosynthesis pathways: the Kennedy pathway and the methylation pathway. The Kennedy pathway begins with the direct phosphorylation of free choline into phosphocholine followed by conversion into CDP-choline and subsequently phosphatidylcholine. It is the major synthesis route in animals. The methylation pathway involves the 3 successive methylations of phosphatidylethanolamine to form phosphatidylcholine. The first reaction of the Kennedy pathway involves the cytosol-localized enzyme choline/ethanolamine kinase catalyzing the conversion of choline into phosphocholine. Second, choline-phosphate cytidylyltransferase, localized to the endoplasmic reticulum membrane, catalyzes the conversion of phosphocholine to CDP-choline. Last, choline/ethanolaminephosphotransferase catalyzes phosphatidylcholine biosynthesis from CDP-choline. It requires either magnesium or manganese ions as cofactors. A parallel Kennedy pathway forms phosphatidylethanolamine from ethanolamine - the only difference being a different enzyme, ethanolamine-phosphate cytidylyltransferase, catalyzing the second step. Phosphatidylethanolamine is also synthesized from phosphatidylserine in the mitochondrial membrane by phosphatidylserine decarboxylase. Phosphatidylethanolamine funnels into the methylation pathway in which phosphatidylethanolamine N-methyltransferase (PEMT) then catalyzes three sequential N-methylation steps to convert phosphatidylethanolamine to phosphatidylcholine. PEMT uses S-adenosyl-L-methionine as a methyl donor.

Reactions:
1. PS(9M5/11D3) => PE(9M5/11D3) + Carbon dioxide; catalysed by Phosphatidylserine decarboxylase proenzyme (PISD)
2. PE(9M5/11D3) + S-Adenosylmethionine => S-Adenosylhomocysteine + PE-NMe(9M5/11D3); catalysed by Phosphatidylethanolamine N-methyltransferase (PEMT)
3. PE-NMe(9M5/11D3) + S-Adenosylmethionine => S-Adenosylhomocysteine + PE-NMe2(9M5/11D3); catalysed by Phosphatidylethanolamine N-methyltransferase (PEMT); EC 2.1.1.71
4. PE-NMe2(9M5/11D3) + S-Adenosylmethionine => S-Adenosylhomocysteine + PC(9M5/11D3); catalysed by Phosphatidylethanolamine N-methyltransferase (PEMT); EC 2.1.1.71
5. Ethanolamine + Adenosine triphosphate => Adenosine diphosphate + Hydrogen Ion + O-Phosphoethanolamine; catalysed by Choline kinase alpha (CHKA); EC 2.7.1.82
6. Cytidine triphosphate + O-Phosphoethanolamine => CDP-Ethanolamine + Pyrophosphate; catalysed by Ethanolamine-phosphate cytidylyltransferase (PCYT2); EC 2.7.7.14
7. CDP-Ethanolamine + DG(9M5/11D3/0:0) => Cytidine monophosphate + PE(9M5/11D3); catalysed by Choline/ethanolaminephosphotransferase 1 (CEPT1)
8. Choline + Adenosine triphosphate => Adenosine diphosphate + Phosphorylcholine; catalysed by Choline kinase alpha (CHKA)
9. Cytidine triphosphate + Phosphorylcholine => CDP-Choline + Pyrophosphate; catalysed by Choline-phosphate cytidylyltransferase A (PCYT1A); EC 2.7.7.15
10. DG(9M5/11D3/0:0) + CDP-Choline => Cytidine monophosphate + Hydrogen Ion + PC(9M5/11D3); catalysed by Choline/ethanolaminephosphotransferase 1 (CEPT1)

Proteins:
Phosphatidylethanolamine N-methyltransferase (PEMT, Q9UBM1); Phosphatidylserine decarboxylase proenzyme (PISD, Q9UG56); Ethanolamine-phosphate cytidylyltransferase (PCYT2, Q99447); Choline/ethanolaminephosphotransferase 1 (CEPT1, Q9Y6K0); Choline kinase alpha (CHKA, P35790); Choline-phosphate cytidylyltransferase A (PCYT1A, P49585)

Metabolites:
Adenosine diphosphate; Adenosine triphosphate; CDP-Choline; CDP-Ethanolamine; Carbon dioxide; Choline; Cytidine monophosphate; Cytidine triphosphate; DG(9M5/11D3/0:0); Ethanolamine; Hydrogen Ion; O-Phosphoethanolamine; PC(9M5/11D3); PE(9M5/11D3); PE-NMe(9M5/11D3); PE-NMe2(9M5/11D3); PS(9M5/11D3); Phosphorylcholine; Pyrophosphate; S-Adenosylhomocysteine; S-Adenosylmethionine

References:
PMID 19915674, PMID 22791820, PMID 10893425, PMID 24387990, PMID 24387991, PMID 7918629, PMID 9083101, PMID 14702039